MNXR132030: reaction in the MetaNetX namespace

Reaction: putrescine = pool
Not balanced or not checked.
Compounds:
- putrescine (MNXM118; chebi:326268), C4H14N2, charge 2, SMILES [NH3+]CCCC[NH3+]
- pool (MNXM162314; sabiorkM:26534)

The same reaction in each source database:
- SABIO-RK 13418: Putrescine = pool
